Normal Vitamin K cycle vs
Review of Therapeutic Options for the Prevention of VTE in Total Joint Arthroplasty. Jordan Etscheidt, et al. Geriatrics (Basel). 2020 Mar;5(1):18. PMC7151331, Figure 6

Normal Vitamin K cycle vs. Vitamin K antagonist. Compared to the normal pathway on the left, warfarin is reduced by Vitamin K epoxide reductase and quinone reductase preventing the regeneration of Vitamin K and subsequent carboxylation of coagulation factors.
